Type: synthetic organic

Targets:
- 5-HT2A receptor [Htr2a] (agonist, full agonist; pKd 9.1; rat; PMID 11101361)
- 5-HT2B receptor [HTR2B] (agonist, full agonist; pKd 7.6-7.7; human)
- 5-HT2C receptor [Htr2c] (agonist, full agonist; pKd 9.1; rat; PMID 11101361)
- 5-HT2C receptor [HTR2C] (agonist, full agonist; pKd 8.7-9.0; human; PMID 10217294)

Ligand: [125I]DOI